bio-5'-AMP (cpd22432) in ModelSEED biochemistry

formula C20H27N7O9PS, charge -1, mass 573.0; SMILES Nc1ncnc2c1ncn2[C@@H]1O[C@H](COP(=O)([O-])OC(=O)CCCC[C@@H]2SC[C@@H]3NC(=O)N[C@@H]32)[C@@H](O)[C@H]1O; InChIKey UTQCSTJVMLODHM-RHCAYAJFSA-M

Synonyms: biotinyl-5'-AMP; biotinyl-5'-adenylate

MetaCyc BIO-5-AMP

Formed in:
- ATP + H+ + BIOT <=> PPi + bio-5'-AMP (rxn47090, EC 6.3.4.15)
Consumed in:
- bio-5'-AMP + BIOTINLIG-MONOMER <=> MONOMER-48 (rxn28123)
- BCCP-monomers + bio-5'-AMP <=> AMP + 2 H+ + Biotinylated-MadF-Proteins (rxn58114)